NrtR regulon
Corynebacterium diphtheriae NCTC 13129, RegPrecise 3

Biological process: NAD biosynthesis
Effector: Adenosine diphosphate ribose
Regulator family: NrtR
Regulator locus tag: DIP2256
Regulog: NrtR - Corynebacteriaceae
Regulator type: Transcription factor
Regulation mode: repressor
Size: 3 genes in 1 operons
Method: comparative genomics reconstruction; positions are relative to the first gene's start codon

Regulated operons:
- nadA-nadB-nadC. Site: TTATCGCCCGACAGTCGAAAA at -31 (score 4.3). Genes: nadA (DIP2257): Quinolinate synthetase (EC 4.1.99.-); nadB (DIP2258): L-aspartate oxidase (EC 1.4.3.16); nadC (DIP2259): Quinolinate phosphoribosyltransferase [decarboxylating] (EC 2.4.2.19).
